Pathway: XMP biosynthesis via salvage pathway
Organism: Bacillus thuringiensis (strain Al Hakam)

Class: Purine metabolism

Sub-pathway: XMP from xanthine
Step 1 of 1: Xanthine phosphoribosyltransferase, gene xpt (BALH_1417), UniProt A0RC17, EC 2.4.2.22
  XMP + diphosphate = xanthine + 5-phospho-alpha-D-ribose 1-diphosphate [RHEA:10800]
  Location: Cytoplasm
  Function: Converts the preformed base xanthine, a product of nucleic acid breakdown, to xanthosine 5'-monophosphate (XMP), so it can be reused for RNA or DNA synthesis.
  Evidence for the pathway: by sequence model
